Escherichia coli K-12 MG1655: enzymatic reactions outside pathways, EC 1.3

Source: EcoCyc

Reactions:
- a trans-2-enoyl-[acyl-carrier protein] + NADH + H+ => an acyl-[acp] + NAD+ (EC 1.3.1.9; 1.3.1.9-RXN)
   enzyme: enoyl-[acyl-carrier-protein] reductase, encoded by fabI (b1288); Km a crotonyl-[acp] 22 µM, crotonyl-CoA 2700 µM; kcat a crotonyl-[acp] 4.02 /s, crotonyl-CoA 0.23 /s; evidence: experimental, PMID 8119879, 25527535
- palmitoleoyl-CoA + an oxidized electron-transfer flavoprotein + H+ => (2E,9Z)-hexadecenoyl-CoA + a reduced electron-transfer flavoprotein (EC 1.3.8.8; RXN-17788)
   enzyme: acyl-CoA dehydrogenase, encoded by fadE (b0221)
- (7Z)-tetradecenoyl-CoA + an oxidized electron-transfer flavoprotein + H+ => (2E,7Z)-tetradecenoyl-CoA + a reduced electron-transfer flavoprotein (EC 1.3.8.8; RXN-17792)
   enzyme: acyl-CoA dehydrogenase, encoded by fadE (b0221)
- 5,6-dihydrothymine + NAD+ <=> thymine + NADH + H+ (EC 1.3.1.1; RXN0-6565)
   enzyme: dihydrothymine dehydrogenase (NAD+), encoded by preA (b2147) + preT (b2146); Km 5,6-dihydrothymine 130 µM, thymine 87 µM; kcat thymine 0.39 /s, 5,6-dihydrothymine 0.28 /s; evidence: experimental, PMID 21169495, 18482579. Note: Km for thymine was measured at pH 6.0, while the Km for 5.6-dihydrothymine was measured at pH 11.0 [PMID 21169495].
- (S)-dihydroorotate [in] + an ubiquinone => orotate [in] + an ubiquinol (EC 1.3.5.2; RXN0-6491; location: inner membrane (sensu Gram-negative Bacteria))
   enzyme: dihydroorotate dehydrogenase, encoded by pyrD (b0945); cofactors: FMN; inhibited by orotate (competitive); Km (S)-dihydroorotate 28.8 µM; evidence: experimental, PMID 2992959, 10074342, 11284694, 11437361, 15174861, 19530672, 14197872. Note: The first half reaction (flavin reduction) is essentially irreversible [PMID 10074342].
- (S)-dihydroorotate [in] + a menaquinone => orotate [in] + a menaquinol (EC 1.3.5.2; RXN0-6554; location: inner membrane (sensu Gram-negative Bacteria))
   enzyme: dihydroorotate dehydrogenase (MQ), encoded by pyrD (b0945)
- (5Z)-dodecenoyl-CoA + an oxidized electron-transfer flavoprotein + H+ => (2E,5Z)-dodecenoyl-CoA + a reduced electron-transfer flavoprotein (EC 1.3.8.7; RXN-17796)
   enzyme: acyl-CoA dehydrogenase, encoded by fadE (b0221)
- a trans-2-enoyl-CoA + NADPH + H+ => a 2,3,4-saturated fatty acyl CoA + NADP+ (EC 1.3.1.38; TRANSENOYLCOARED-RXN)
   enzyme: trans-2-enoyl-CoA reductase, gene not recorded; inhibited by a 2,3,4-saturated fatty acyl CoA (competitive), p-hydroxymercuribenzoate, N-ethylmaleimide, NADP+ (competitive), 5,5'-dithio-bis-2-nitrobenzoate, saturated acyl-CoA (competitive); Km trans-oct-2-enoyl-CoA 11 µM, NADPH 4.9 µM; evidence: experimental, PMID 6754111, 6378898
- H+ + trans-Δ2, cis-Δ4-decadienoyl-CoA + NADPH => trans-dec-2-enoyl-CoA + NADP+ (EC 1.3.1.34; DIENOYLCOAREDUCT-RXN)
   enzyme: 2,4-dienoyl-CoA reductase, encoded by fadH (b3081); cofactors: [4Fe-4S] iron-sulfur cluster, FMN, FAD; inhibited by trans-Δ2, cis-Δ4-decadienoyl-CoA (competitive), p-chloromercuribenzoate, NADH (noncompetitive); Km NADPH 0.8 µM, NADPH 50 µM, trans,trans-2,4-decadienoyl-CoA 2.3 µM; kcat NADPH 9.5 /s, trans,trans-2,4-decadienoyl-CoA 16 /s; evidence: experimental, PMID 6749495, 6363415, 9346310, 10933894, 18171025. Note: The enzyme is inhibited by both substrate and NADPH at higher concentrations [PMID 6363415].
- N-ethylmaleimide + NADPH + H+ => N-ethylsuccinimide + NADP+ (EC 1.3.1; RXN0-5101)
   enzyme: N-ethylmaleimide reductase, encoded by nemA (b1650); cofactors: FMN; inhibited by p-hydroxymercuribenzoate; Km Cr6+ 23 µM, menadione 290 µM, ubiquinone-0 310 µM, nitroglycerin 15 µM, NADPH 27 µM, N-ethylmaleimide 4 µM; kcat Cr6+ 2.1 /s, menadione 142000 /s, ubiquinone-0 123000 /s, N-ethylmaleimide 354000 /s; evidence: experimental, PMID 9203161, 7023711, 15184158, 17504490, 18791007, 19852945, 23506073, 23527133. Note: Specific activity measured using trans-2-hexenal as a substrate and NADPH as co-substrate was approximately twice as high as with NADH as co-substrate [PMID 15184158]. A range of alternative substrates for NEM was tested by [PMID 23506073].  Using TNT as a substrate, the enzyme produces Meisenheimer dihydrate complex intermediates [PMID 18791007].
- cis-vaccenoyl-CoA + an oxidized electron-transfer flavoprotein + H+ => (2E,11Z)-octadecenoyl-CoA + a reduced electron-transfer flavoprotein (EC 1.3.8.8; RXN-17784)
   enzyme: acyl-CoA dehydrogenase, encoded by fadE (b0221)
- acryloyl-CoA + NADPH + H+ => propanoyl-CoA + NADP+ (EC 1.3.1.84; RXN-9087)
   enzyme: acrylyl-CoA reductase, encoded by yhdH (b3253); Km NADH 100 µM, NADPH 36 µM, acryloyl-CoA 1.1 µM, NADPH 33 µM; evidence: experimental, PMID 23955006, 33860390. Note: The enzyme can use NADH in place of NADPH, resulting in 10% of activity compared to NADPH [PMID 23955006].
- isovaleryl-CoA + an oxidized electron-transfer flavoprotein + H+ => 3-methylcrotonyl-CoA + a reduced electron-transfer flavoprotein (EC 1.3.8.4; RXN0-2301)
   enzyme: isovaleryl-CoA dehydrogenase, encoded by aidB (b4187); evidence: experimental, PMID 7961409, 16352838. Note: Overexpression of the aidB gene results in increased isovaleryl coenzyme A dehydrogenase activity in cell extracts [PMID 7961409]. A low level of isovaleryl-CoA dehydrogenase activity of purified AidB has been demonstrated [PMID 16352838].
- NAD+ + 5,6-dihydrouracil <=> H+ + NADH + uracil (EC 1.3.1.1; DIHYDROURACIL-DEHYDROGENASE-NAD+-RXN)
   enzyme: dihydrouracil dehydrogenase (NAD+), encoded by preA (b2147) + preT (b2146); Km NADH 8.3 µM, NAD+ 82 µM, uracil 25 µM, 5,6-dihydrouracil 533 µM, uracil 38 µM, 5,6-dihydrouracil 160 µM; kcat uracil 15.3 /s, uracil 0.64 /s, 5,6-dihydrouracil 0.65 /s; evidence: computational, experimental, PMID 12952533, 18482579, 21169495, 34097066. Note: NADP+ can not substitute for NAD+ [PMID 18482579].  Km for uracil was measured at pH 6.0, while the Km for 5.6-dihydrouracil was measured at pH 11.0 [PMID 21169495].
